A human disease entry

[Genes]
* TP63 (tumor protein p63)

This disease is Limb-mammary syndrome.
KEGG disease H00640
Category: Congenital malformation

Limb-mammary syndrome (LMS) is a condition characterized by ectrodactyly, cleft palate, and aplasia or hypoplasia of the mammary gland and nipple. Unlike its allelic disorder EEC syndrome, LMS patients do not have hair and skin defects.

[Classification]
* Human diseases in ICD-11 classification > 20 Developmental anomalies > Multiple developmental anomalies or syndromes > LD27  Syndromes with skin or mucosal anomalies as a major feature

[Comment]
* For EEC syndrome, see H00638.

[Cross-references]
* ICD-11: LD27.0Y
* MeSH: C535903
* OMIM: 603543

[References]
* Brunner HG et al. The p63 gene in EEC and other syndromes. J Med Genet 39:377-81 (2002) doi:10.1136/jmg.39.6.377
* Brunner HG et al. P63 gene mutations and human developmental syndromes. Am J Med Genet 112:284-90 (2002) doi:10.1002/ajmg.10778
* Priolo M. Ectodermal dysplasias: an overview and update of clinical and molecular-functional mechanisms. Am J Med Genet A 149A:2003-13 (2009) doi:10.1002/ajmg.a.32804
